References for The Synthetic Leu/Ser Amphipathic Channel-forming Peptide (L/S-SCP) Family (TC 1.D.14)

Decoursey, T.E. (2003). Voltage-Gated proton channels and other proton pathways. Physiol Rev 83: 475-579